Gfy (MGI:MGI:2685427)
GO-CAM causal activity model. Organism: Mus musculus.

Annotated activities:
- Gfy has no recorded molecular function [GO_REF:0000015]
- Gfy acts causally upstream of or within protein localization to non-motile cilium (occurs in olfactory epithelium; occurs in olfactory receptor cell; primary input Adcy3) [PMID 23926254]
- Gfy acts causally upstream of or within sensory perception of smell [PMID 23926254]
- Gfy acts causally upstream of or within non-motile cilium assembly (occurs in olfactory epithelium; occurs in olfactory receptor cell) [PMID 23926254]
Other statements:
- Gfy (located in Golgi apparatus (part of olfactory receptor cell; part of olfactory epithelium)) [PMID 23926254]
- Gfy (located in Golgi apparatus (part of septal olfactory organ)) [PMID 23926254]
- Gfy (located in Golgi apparatus (part of vomeronasal sensory neuron; part of vomeronasal organ epithelium)) [PMID 23926254]